Trifluralin
Rattus norvegicus, Comparative Toxicogenomics Database, MeSH D014274

Trifluralin results in increased expression of mRNA:
- Ugt1a1, UGT1A6, Ugt2b1 (PMID 18582544)
- Cyp3a23-3a1 (PMID 14613717)

Interactions in context:
- Trifluralin binds to and results in increased activity of NR1I2 protein (PMID 14613717)
- Trifluralin results in increased expression of and results in increased secretion of TSHB protein (PMID 18582544)
